Organism: Stutzerimonas stutzeri (strain A1501) (Pseudomonas stutzeri)

Sub-pathway: menaquinol from 1,4-dihydroxy-2-naphthoate
Step 2 of 2: Ubiquinone/menaquinone biosynthesis C-methyltransferase UbiE, gene ubiE (PST_0340), UniProt A4VGE5, EC 2.1.1.163, 2.1.1.201
  a 2-demethylmenaquinol + S-adenosyl-L-methionine = a menaquinol + S-adenosyl-L-homocysteine + H(+) [RHEA:42640]
  a 2-methoxy-6-(all-trans-polyprenyl)benzene-1,4-diol + S-adenosyl-L-methionine = a 5-methoxy-2-methyl-3-(all-trans-polyprenyl)benzene-1,4-diol + S-adenosyl-L-homocysteine + H(+) [RHEA:28286]
  Evidence for the pathway: by sequence model

Pathway: menaquinone biosynthesis (quinol/quinone metabolism) in Stutzerimonas stutzeri (strain A1501) (Pseudomonas stutzeri).
